Insights Into Ferroptosis, a Novel Target for the Therapy of Cancer
Insights Into Ferroptosis, a Novel Target for the Therapy of Cancer. Hong-Tao Wang, et al. Front Oncol. 2022;12:812534. PMC8914339, F2

The metabolism of amino acids and lipid. (A) Cysteine is transported into the cell, and glutamate is transported out of the cell by system Xc- at the same time. Cysteine is used to synthesize GSH to maintain the balance of redox states. Besides, cysteine can be synthesized by the transsulfuration pathway, which is blocked by CARS. (B) Glutamate is converted into α-KG by transaminase or GLUD1 pathway and participates in TCA, which results in ROS production. (C) PUFAs which mainly stem from the cellular membrane are catalyzed into PUFA-PE by ACSL4 and LPCAT. PUFA-PE is peroxided by the LOX family. (D) FSP1 depends on the balance of redox. CoQ is synthesized by the mevalonate pathway and plays an important role in the CoQ antioxidant system.

Automatic matches of the figure's words to Homo sapiens gene names (unchecked): GPX4, GLUD1, ACSL4, LPCAT3, LOX
